# HOXA11 (homeobox A11)

Organism: Homo sapiens
Source: CollecTRI
Content: signed transcription factor to target gene interactions collected from curated and text-mined resources

Activated targets (1):
- PRL (prolactin): ExTRI, GEREDB, HTRI, SIGNOR; PMID 18809929, 19727442

Repressed targets (4):
- HOXA10 (homeobox A10): DoRothEA-A, ExTRI, HTRI, SIGNOR, TRRUST; PMID 17688409
- MMP2 (matrix metallopeptidase 2): GEREDB; PMID 18274672
- MYOD1 (myogenic differentiation 1): GEREDB; PMID 14706073
- TP53 (tumor protein p53): GEREDB; PMID 19372592

Targets with no sign in the literature, counted as activated by default (4):
- ASXL3 (ASXL transcriptional regulator 3): ExTRI; PMID 16963455
- COL3A1 (collagen type III alpha 1 chain): GEREDB; PMID 18274672
- EGFR (epidermal growth factor receptor): ExTRI; PMID 14551265
- HOXA11 (homeobox A11): ExTRI; PMID 12050232
